Pathway figure: MiRNA-gene-pathway interactive map
Paper: Analysis of the miRNA Expression Profiles in the Zearalenone-Exposed TM3 Leydig Cell Line. Mingyang Wang, et al. Int J Mol Sci. 2019 Feb;20(3):635. PMC6386897, F4
Possible Homo sapiens genes, matched automatically to the figure's text: PRKCA, MAPK3, PRKACA, MAPK14, AKT1, MAPK7, AKT3, FOXO1, JUN, AKT2, PTEN, FOXO4, RRAS2, NRAS, FOXO3, KRAS, PIK3CA, HRAS, RAC3, MRAS, PRKAA1, RAC2, PLA2G10, RASGRP3, PIK3CD

Caption: The miRNA-gene-pathway interactive map. Red indicates miRNA, light green indicates target gene, and purple indicates signal pathway. The signal path uses the following ko codes: ko04014 (Ras signalling pathway), ko04015 (Rap1 signalling pathway), ko04151 (PI3K-AKT signalling pathway), ko04068 (Foxo signalling pathway), ko04152 (AMPK signalling pathway), and ko04010 (MAPK signalling pathway).
